cis-dodecenoyl biosynthesis

Organism: Mus musculus
Source: MouseCyc (gene list; steps from MetaCyc)

Identifier: PWY0-862
Synonyms: (5Z)-dodec-5-enoate biosynthesis I; cis-dodecenoate biosynthesis I
Pathway class: (5Z)-dodecenoate Biosynthesis
Part of: superpathway of fatty acid biosynthesis I (E. coli); superpathway of unsaturated fatty acids biosynthesis (E. coli); superpathway of fatty acids biosynthesis (E. coli)
Linked pathways: a (5Z)-dodec-5-enoyl-[acp] -> palmitoleate biosynthesis I (from (5Z)-dodec-5-enoate); a (3R)-3-hydroxydecanoyl-[acp] -> palmitate biosynthesis II (type II fatty acid synthase)
Expected taxonomic range: Bacteria
Key reactions: (2E)-dec-2-enoyl-[acp] isomerase; (3R)-3-hydroxydecanoyl-[acyl-carrier protein] dehydratase

Reaction steps:
1. a (3R)-3-hydroxydecanoyl-[acp] => a (2E)-dec-2-enoyl-[acp] + H2O (EC 4.2.1.59; RXN-9655)
2. a (2E)-dec-2-enoyl-[acp] <=> a (3Z)-dec-3-enoyl-[acp] (EC 5.3.3.14; 5.3.3.14-RXN)
3. a (3Z)-dec-3-enoyl-[acp] + a malonyl-[acp] + H+ => a (5Z)-3-oxododec-5-enoyl-[acp] + a soluble [acyl-carrier protein] + CO2 (EC 2.3.1.179, 2.3.1.41; RXN0-2141)
4. a (5Z)-3-oxododec-5-enoyl-[acp] + NADPH + H+ => a (3R,5Z)-3-hydroxydodec-5-enoyl-[acp] + NADP+ (EC 1.1.1.100; RXN0-2142)
5. a (3R,5Z)-3-hydroxydodec-5-enoyl-[acp] => H2O + a (2E,5Z)-dodeca-3,5-dienoyl-[acp] (EC 4.2.1.59; RXN0-2144)
6. a (2E,5Z)-dodeca-3,5-dienoyl-[acp] + NADH + H+ => NAD+ + a (5Z)-dodec-5-enoyl-[acp] (EC 1.3.1.9; RXN0-2145)

Genes (2): Fasn, Oxsm
